MNXR183943: reaction in the MetaNetX namespace

Reaction: 9 malonyl-CoA + a propanoyl-[acp] + H2O = 3,5,7,9,11,13,15,17,19-nonaoxohenicosanoate + 9 CO2 + 9 CoA + ACP
Not balanced or not checked.
Compounds:
- malonyl-CoA (MNXM1106093; chebi:57384), C24H33N7O19P3S, charge -5, SMILES CC(C)(COP(=O)([O-])OP(=O)([O-])OC[C@H]1O[C@@H](N2C=NC3=C2N=CN=C3N)[C@H](O)[C@@H]1OP(=O)([O-])[O-])[C@@H](O)C(=O)NCCC(=O)NCCSC(=O)CC(=O)[O-]
- a propanoyl-[acp] (MNXM166823; metacycM:Propanoyl-ACP), C17H29N3O9PS*2, charge -1, SMILES [*]N[C@@H](COP(=O)([O-])OCC(C)(C)[C@@H](O)C(=O)NCCC(=O)NCCSC(=O)CC)C([*])=O
- H2O (WATER; mnx:WATER), H2O, charge 0, SMILES [H]O[H]
- 3,5,7,9,11,13,15,17,19-nonaoxohenicosanoate (MNXM1368576; seedM:cpd31580), C21H23O11, charge -1, SMILES CCC(O)=CC(=O)CC(=O)CC(=O)CC(=O)CC(=O)CC(=O)CC(=O)CC(=O)CC(=O)[O-]
- CO2 (MNXM13; chebi:16526), CO2, charge 0, SMILES O=C=O
- CoA (MNXM727276; chebi:57287), C21H32N7O16P3S, charge -4, SMILES CC(C)(COP(=O)([O-])OP(=O)([O-])OC[C@H]1O[C@@H](N2C=NC3=C2N=CN=C3N)[C@H](O)[C@@H]1OP(=O)([O-])[O-])[C@@H](O)C(=O)NCCC(=O)NCCS
- ACP (MNXM740696; seedM:cpd11493)

The same reaction in each source database:
- ModelSEED rxn41260: H2O + 8 H+ + 9 Malonyl-CoA + Propanoyl-ACP = 9 CoA + 9 CO2 + ACP + 3,5,7,9,11,13,15,17,19-nonaoxohenicosanoate
